20-oxoleukotriene B4(1-) (Homo sapiens): relations recorded in Recon X
Pathway Commons derived these pairs by rule from the database's reactions. Any PMIDs belong to those reactions, and may not test the pair.

20-oxoleukotriene B4(1-) is produced from 20,20-dihydroxyleukotriene B4 [PMID 9799565, 9862787, 11368003].
20-oxoleukotriene B4(1-) is used to produce 20,20-dihydroxyleukotriene B4 [PMID 9799565, 9862787, 11368003].